Pyruvate and glutamate are 2 major metabolic hubs in GSCs
Glioblastoma Stem-Like Cells, Metabolic Strategy to Kill a Challenging Target. Delphine Garnier, et al. Front Oncol. 2019;9:118. PMC6415584, F1

Pyruvate and glutamate are 2 major metabolic hubs in GSCs. Tumor cells usually display a strong glycolytic metabolism. Glucose is uptaken by glucose transporter GLUT and then converted to pyruvate through several enzymes. All along this pathway, the glycolytic products are diverted from this main metabolic road to fuel other biosynthetic pathways such as the PPP as well as lipids and amino acids biosynthesis. PKM2 plays a key role in this dynamic process through conformational modulation. Glycolytic pyruvate will then either be converted to lactate or fuel mitochondrial OXPHOS and the TCA cycle. Another key metabolite that can fuel the TCA is glutamate once converted to αKG. Glutamate is produced either by GLS from glutamine or from glucose. Glutamate is involved in several biosynthetic pathways including amino acids and lipids biosynthesis as well as mitochondrial anaplerosis. Glutamate is also involved in glutathione synthesis, directly and indirectly by providing cysteine to the cells. α-KG, α-ketoglutarate; FAS, Fatty acid synthase; FBP1, Fructose-1,6 bisphosphatase 1; GCL, glutamate-cysteine ligase; GLS, Glutaminase; GS, Glutamine synthetase; GLUT, Glucose transporter 1; HK2, Hexokinase 2; IDH, Isocitrate dehydrogenase; LDHA, Lactate dehydrogenase A; MCT, Monocarboxylase transporter; MK, Mevalonate kinase; OAA, Oxaloacetate; PC, Pyruvate carboxylase; PDH, Pyruvate dehydrogenase; PDK, Pyruvate dehydrogenase Kinase; PKM2, Pyruvate kinase M2; PPP, Pentose phosphate pathway; TCA, Tricarboxylic acid cycle.

Text mining of the figure suggests these Homo sapiens genes: HK2, GLS, FAS, IDH2, PC
